Pathway figure: The BAFF Receptor Transduces Survival Signals by Co-opting the B Cell Receptor Signaling Pathway
Paper: The BAFF Receptor Transduces Survival Signals by Co-opting the B Cell Receptor Signaling Pathway. Edina Schweighoffer, et al. Immunity. 2013 Mar 21;38(3):475-488. PMC3627223
Possible Homo sapiens genes, matched automatically to the figure's text: BCR, SYK, NFKB2
